Phosphatidylinositol metabolism in Mycobacterium bovis (strain ATCC BAA-935 / AF2122/97)

Class: Phospholipid metabolism

Member: Phosphatidyl-myo-inositol mannosyltransferase, gene pimA (BQ2027_MB2642C), UniProt Q7TY88, EC 2.4.1.345
  a 1,2-diacyl-sn-glycero-3-phospho-(1D-myo-inositol) + GDP-alpha-D-mannose = a 1,2-diacyl-sn-glycero-3-phospho-[alpha-D-mannopyranosyl-(1<->6)-D-myo-inositol] + GDP + H(+) [RHEA:47368]
  Cofactors: Mg(2+)
  Location: Cell membrane; Peripheral membrane protein; Cytoplasmic side
  Function: Involved in the biosynthesis of phosphatidyl-myo-inositol mannosides (PIM) which are early precursors in the biosynthesis of lipomannans (LM) and lipoarabinomannans (LAM). Catalyzes the addition of a mannosyl residue from GDP-D-mannose (GDP-Man) to the position 2 of the carrier lipid phosphatidyl-myo-inositol (PI) to generate a phosphatidyl-myo-inositol bearing an alpha-1,2-linked mannose residue (PIM1).
  Evidence for the pathway: by similarity
